A model depicting cryptochrome signal transduction mechanisms in Arabidopsis
Signaling mechanisms of plant cryptochromes in Arabidopsis thaliana. Bobin Liu, et al. J Plant Res. 2016 Mar;129(2):137-148. PMC6138873, F1

A model depicting cryptochrome signal transduction mechanisms in Arabidopsis. Cryptochromes (CRY) are composed of two domains, the PHR domain and the CCE domain, and form homodimers through the PHR domains. Upon blue light activation, CRYs undergo conformational changes in both the PHR and CCE domains to transduce signals to downstream components. Light-dependent phosphorylation at multiple sites of the CCE domain produce negative charges (−) at these sites via autophosphorylation and possibly by unknown kinases (Y) in the case of CRY1, and by CK1 and unknown kinases (Z) in the case of CRY2. The negative charges result in the electrostatic repulsion of CCE domain from PHR domain. In the dark, COP1 and SPA constitute an active complex to promote E3 ubiquitin ligase activity, leading the degradation of transcription factors such as HY5 and CO, positive regulaters for de-etiolation and flowering, respectively. In the light, photoactivated CRY1 constitutes the CRY1 signaling complex, in which CRY1 dissociates COP1 from SPA by direct binding via the CRY1 CCE domain to inactivate COP1/SPA complex. This results in the accumulation of HY5 and probably CO, and CRY1 binds with unknown factor (X) via the CRY1 PHR domain to activate the COP1 independent pathway, to promote primarily de-etiolation. Photoactivated CRY2 directly binds with SPA via the PHR domain to inactivate COP1/SPA complex by tightening the connection between COP1 and CRY2. CRY2 also binds with CIBs through the PHR domain to promote flowering. CK1 Casein kinase1, CCE cryptochrome C-terminal extension, CIB CRYinteracting basic-helix-loop-helix, CO CONSTANS, COP1 CONSTITUTIVE PHOTOMORPHOGENIC 1, FT FLOWERING LOCUS T, HY5 LONG HYPOCOTYL5, PHR photolyase-homologous region, SPA SUPPRESSOR OF PHYA-105

Automatic matches of the figure's words to Homo sapiens gene names (unchecked): COP1, CRY1, CRY2
